An enzyme

[Reaction]
* Processes precursors containing basic and hydrophobic/aliphatic residues at P4 and P2, respectively, with a relatively relaxed acceptance of amino acids at P1 and P3

The enzyme described above: site-1 protease
EC 3.4.21.112
Class: Hydrolases > Acting on peptide bonds (peptidases) > Serine endopeptidases
Also called: mammalian subtilisin/kexin isozyme 1; membrane-bound transcription factor site-1 protease; proprotein convertase SKI-1; proprotein convertase SKI-1/S1PPS1; S1P endopeptidase; S1P protease; site-1 peptidase; site-1 protease; SKI-1; SREBP proteinase; SREBP S1 protease; SREBP-1 proteinase; SREBP-2 proteinase; sterol regulatory element-binding protein proteinase; sterol regulatory element-binding protein site 1 protease; sterol-regulated luminal protease; subtilase SKI-1; subtilase SKI-1/S1P; subtilisin/kexin-isozyme 1

[Comment]
* Cleaves sterol regulatory element-binding proteins (SREBPs) and thereby initiates a process by which the active fragments of the SREBPs translocate to the nucleus and activate genes controlling the synthesis and uptake of cholesterol and unsaturated fatty acids into the bloodstream [1]. The enzyme also processes pro-brain-derived neurotrophic factor and undergoes autocatalytic activation in the endoplasmic reticulum through sequential cleavages [5]. The enzyme can also process the unfolded protein response stress factor ATF6 at an Arg-His-Lys-Lys! site [4,8], and the envelope glycoprotein of the highly infectious Lassa virus [5,8] and Crimean Congo hemorrhagic fever virus at Arg-Arg-Lys-Lys! [7,8]. Belongs in peptidase family S8A.

[Orthologs]
* membrane-bound transcription factor site-1 protease (MBTPS1, K08653): human MBTPS1; Arabidopsis S1P

[History]
* EC 3.4.21.112 created 2006

[References]
* Espenshade PJ et al. Autocatalytic processing of site-1 protease removes propeptide and permits cleavage of sterol regulatory element-binding proteins. J Biol Chem 274:22795-804 (1999) PMID:10428864
* Cheng D et al. Secreted site-1 protease cleaves peptides corresponding to luminal loop of sterol regulatory element-binding proteins. J Biol Chem 274:22805-12 (1999) PMID:10428865
* Toure BB et al. Biosynthesis and enzymatic characterization of human SKI-1/S1P and the processing of its inhibitory prosegment. J Biol Chem 275:2349-58 (2000) PMID:10644685
* Ye J et al. ER stress induces cleavage of membrane-bound ATF6 by the same proteases that process SREBPs. Mol Cell 6:1355-64 (2000) PMID:11163209
* Lenz O et al. The Lassa virus glycoprotein precursor GP-C is proteolytically processed by subtilase SKI-1/S1P. Proc Natl Acad Sci U S A 98:12701-5 (2001) PMID:11606739
* Basak A et al. A rapid fluorometric assay for the proteolytic activity of SKI-1/S1P based on the surface glycoprotein of the hemorrhagic fever Lassa virus. FEBS Lett 514:333-9 (2002) PMID:11943176
* Vincent MJ et al. Crimean-Congo hemorrhagic fever virus glycoprotein proteolytic processing by subtilase SKI-1. J Virol 77:8640-9 (2003) PMID:12885882
* Seidah NG and Chretien M. Proprotein convertase SKI-1/S1P. In: Barrett AJ, Rawlings ND, Woessner JF (eds). Handbook of Proteolytic Enzymes. 2nd ed. Vol. 2. London: Elsevier; 2004. p. 1845-1847.
